Curated chemical-gene interactions, Comparative Toxicogenomics Database
Organism: Danio rerio

The compound results in increased expression of mRNA:
- arg2, atf3, atf5a, bbc3, casp9, cbx7a, ddit3, fosl1a, galca, lepr, mindy1, mmp9, ndel1b, stmn4l (PMID 23000284)

The compound results in decreased expression of mRNA:
- chrna6, elovl4b, gnat2, grk7a, opn1sw2 (PMID 23000284)

Effects on cell and tissue processes:
- the compound affects regulation of heart rate, in Embryo, Nonmammalian (PMID 36935584)

Compound: trimethyltin chloride (MeSH C040533)
